Pathway: L-serine biosynthesis
Organism: Pseudomonas putida (strain ATCC 47054 / DSM 6125 / CFBP 8728 / NCIMB 11950 / KT2440)

Class: Amino-acid biosynthesis

Sub-pathway: L-serine from 3-phospho-D-glycerate
Step 2 of 3: Phosphoserine aminotransferase, gene serC (PP_1768), UniProt Q88M07, EC 2.6.1.52
  O-phospho-L-serine + 2-oxoglutarate = 3-phosphooxypyruvate + L-glutamate [RHEA:14329]
  4-(phosphooxy)-L-threonine + 2-oxoglutarate = (R)-3-hydroxy-2-oxo-4-phosphooxybutanoate + L-glutamate [RHEA:16573]
  Cofactors: pyridoxal 5'-phosphate
  Location: Cytoplasm
  Function: Catalyzes the reversible conversion of 3-phosphohydroxypyruvate to phosphoserine and of 3-hydroxy-2-oxo-4-phosphonooxybutanoate to phosphohydroxythreonine.
  Evidence for the pathway: by sequence model
